EC 4.1.1.56: 3-oxolaurate decarboxylase (BRENDA)
Reaction: 3-Oxododecanoate = 2-Undecanone + CO2
Class: Lyases > Carbon-carbon lyases > Carboxy-lyases
Synonyms: Decarboxylase, 3-oxolaurate, beta-Ketolaurate-decarboxylase, beta-Ketoacyl decarboxylase, 3-oxolaurate carboxy-lyase
MetaCyc pathways: 2-methylketone biosynthesis

Protein:
- Aspergillus niger, Aspergillus niger 311, Penicillium roqueforti [Franke 1961, Hwang 1976]

Natural substrates and products:
- 3-Oxododecanoate -> ? (constitutive); Aspergillus niger, Aspergillus niger 311 [Franke 1961]

Substrates and products:
- 3-Oxododecanoate -> 2-Undecanone + CO2; Aspergillus niger, Aspergillus niger 311, Penicillium roqueforti [Franke 1961, Hwang 1976]

Localisation:
- cytoplasm; Aspergillus niger [Franke 1961]

Source tissue:
- mycelium; Penicillium roqueforti [Hwang 1976]
- spore (resting and germinating); Penicillium roqueforti [Hwang 1976]

pH optimum:
- 6.5-7; Penicillium roqueforti [Hwang 1976]
- 7; Aspergillus niger [Franke 1961]

pH range:
- 5-10 (pH 5.0: about 25% of maximal activity, pH 10.0: about 50% of maximal activity); Penicillium roqueforti [Hwang 1976]

pH stability:
- 1 (15 min, 21°C, about 40% loss of activity); Aspergillus niger [Franke 1961]
- 10 (15 min, 21°C, about 50% loss of activity); Aspergillus niger [Franke 1961]
- 11 (15 min, 21°C, complete loss of activity); Aspergillus niger [Franke 1961]
- 3 (15 min, 21°C, about 20% loss of activity); Aspergillus niger [Franke 1961]
- 5-7 (15 min, 21°C, stable); Aspergillus niger [Franke 1961]
- 8 (15 min, 21°C, about 5% loss of activity); Aspergillus niger [Franke 1961]
- 9 (15 min, 21°C, about 20% loss of activity); Aspergillus niger [Franke 1961]

Thermal stability:
- 100 °C (about 10% loss of activity after 30 min, about 25% loss of activity after 60 min, about 50% loss of activity after 90 min, enzyme in crude extract); Aspergillus niger [Franke 1961]
- 30 °C (half-life: 31 min); Penicillium roqueforti [Hwang 1976]
- 35 °C (half-life: 6 min); Penicillium roqueforti [Hwang 1976]
- 40 °C (half-life: 2.5 min); Penicillium roqueforti [Hwang 1976]

Stability:
- dialysis against water, at 14°C, 30% loss of activity; Aspergillus niger [Franke 1961]

Storage:
- -20°C, stable for 2 months; Aspergillus niger [Franke 1961]

References:
[Franke 1961] Franke, W.; Platzeck, A.; Eichhorn, G. Zur Kenntnis des Fettsäureabbaus durch Schimmelpilze. III. Mitteilung. _ber eine Decarboxylase der mittleren beta-Ketocarbonsäuren (beta-Ketolaurat-decarboxylase) (1961), Arch. Microbiol., 40, 73-93.
[Hwang 1976] Hwang, D.H.; Lee, Y.J.; Kinsella, J.E. beta-Ketoacyl decarboxylase activity in spores and mycelium of Penicillium roquefortii (1976), Int. J. Biochem., 7, 165-171.